Spink6 (MGI:MGI:3648654)
GO-CAM causal activity model. Organism: Mus musculus.

Annotated activities:
- Spink6 acts causally upstream of or within negative regulation of serine-type endopeptidase activity (input Klk1b5) [PMID 24352040]
- Spink6 has serine-type endopeptidase inhibitor activity; input Klk1b5 [PMID 24352040]
- Spink6 has serine-type endopeptidase inhibitor activity [PMID 24352040]
Other statements:
- Spink6 (located in extracellular region (part of keratinocyte)) [PMID 24352040]